Riboflavin biosynthesis in Synechococcus sp. (strain CC9605)

Class: Cofactor biosynthesis

Sub-pathway: riboflavin from 2-hydroxy-3-oxobutyl phosphate and 5-amino-6-(D-ribitylamino)uracil
Step 1 of 2: 6,7-dimethyl-8-ribityllumazine synthase, gene ribH (Syncc9605_0077), UniProt Q3ANH6, EC 2.5.1.78
  (2S)-2-hydroxy-3-oxobutyl phosphate + 5-amino-6-(D-ribitylamino)uracil = 6,7-dimethyl-8-(1-D-ribityl)lumazine + phosphate + 2 H2O + H(+) [RHEA:26152]
  Function: Catalyzes the formation of 6,7-dimethyl-8-ribityllumazine by condensation of 5-amino-6-(D-ribitylamino)uracil with 3,4-dihydroxy-2-butanone 4-phosphate. This is the penultimate step in the biosynthesis of riboflavin.
  Evidence for the pathway: by sequence model
